lestaurtinib-resistant FLT3 mutants

Organism: Homo sapiens
Source: Reactome R-HSA-9702596

Lestaurtinib is a first-generation, type I tyrosine kinase inhibitor with activity against a range of receptor tyrosine kinases including FLT3 (reviewed in Larrosa-Garcia and Baer, 2017; Staudt et al, 2018; Daver et al, 2019). This pathway describes FLT3 mutants that are resistant to lestaurtinib-mediated inhibition.
Evidence (PubMed): 30332834, 28576946, 30651634

Part of: Drug resistance of FLT3 mutants

Steps:

Step 1. lestaurtinib-resistant FLT3 mutants don't bind lestaurtinib
Failed reaction: it does not take place, and no products form. Normal inputs: SP924 [cytosol] + lestaurtinib-resistant FLT3 mutants [plasma membrane]
The following FLT3 mutant is resistant to inhibition by lestaurtinib:
FLT3 A627P (Williams et al, 2013)
Where:
  SP924 = lestaurtinib [Guide to Pharmacology:5672]
  lestaurtinib-resistant FLT3 mutants = any of FLT3 A627P dimer
  FLT3 A627P dimer = complex of 2 FLT3 A627P
Evidence (PubMed): 22858906

Members (1): FLT3